Vincristine (part 2 of 2)
Homo sapiens, Comparative Toxicogenomics Database, MeSH D014750

- HMCN1 mRNA results in increased susceptibility to Vincristine (PMID 25199881)
- HMGB1 protein results in decreased susceptibility to Vincristine (PMID 27807322)
- HSPB2 protein results in decreased susceptibility to Vincristine (PMID 17524270)
- ID3 gene SNP results in increased susceptibility to Vincristine (PMID 21245421)
- INA affects the susceptibility to [Procarbazine co-treated with Lomustine co-treated with Vincristine] (PMID 21246521)
- ITGA1 mRNA results in increased susceptibility to Vincristine (PMID 25199881)
- ITGB1BP3 mRNA results in decreased susceptibility to Vincristine (PMID 25199881)
- KCNA5 protein results in increased susceptibility to Vincristine (PMID 17428690)
- KRT23 mRNA results in increased susceptibility to Vincristine (PMID 25199881)
- LAMA2 mRNA results in increased susceptibility to Vincristine (PMID 25199881)
- LUM mRNA results in decreased susceptibility to Vincristine (PMID 25199881)
- olesoxime inhibits the reaction [Vincristine results in decreased localization of MAPRE1 protein] (PMID 20417191)
- olesoxime inhibits the reaction [Vincristine results in decreased localization of MAPRE3 protein] (PMID 20417191)
- MATN2 mRNA results in decreased susceptibility to Vincristine (PMID 25199881)
- MGMT affects the susceptibility to [Procarbazine co-treated with Vincristine co-treated with Nitrosourea Compounds] (PMID 16936459)
- MGMT protein affects the susceptibility to [Procarbazine co-treated with Lomustine co-treated with Vincristine] (PMID 16033832)
- MKI67 gene SNP results in increased susceptibility to Vincristine (PMID 20864405)
- MYCN protein results in decreased susceptibility to Vincristine (PMID 10348353)
- NFATC2 gene SNP results in increased susceptibility to Vincristine (PMID 21245421)
- Vincristine inhibits the reaction [pregna-4,17-diene-3,16-dione results in decreased activity of NR1H4 protein] (PMID 25257666)
- [CEP 33779 results in increased susceptibility to Vincristine] which results in increased cleavage of PARP1 protein (PMID 28669723)
- [NVP-BSK805 results in increased susceptibility to Vincristine] which results in increased cleavage of PARP1 protein (PMID 28669723)
- bisphenol A diglycidyl ether inhibits the reaction [Vincristine results in decreased phosphorylation of PIK3R1 protein] (PMID 36181250)
- bisphenol A inhibits the reaction [Vincristine results in decreased phosphorylation of PIK3R1 protein] (PMID 36181250)
- perfluorooctanoic acid inhibits the reaction [Vincristine results in decreased phosphorylation of PIK3R1 protein] (PMID 36181250)
- PMP22 gene mutant form results in increased susceptibility to Vincristine (PMID 12427913)
- POLR1H protein results in decreased susceptibility to Vincristine (PMID 14726695)
- Verapamil inhibits the reaction [POLR1H protein results in decreased susceptibility to Vincristine] (PMID 14726695)
- POSTN mRNA results in decreased susceptibility to Vincristine (PMID 25199881)
- PPP1R1B protein results in increased susceptibility to Vincristine (PMID 17470401)
- PRNP protein results in decreased susceptibility to Vincristine (PMID 15386405)
- [CEP 33779 results in increased susceptibility to Vincristine] which results in increased phosphorylation of RB1 protein (PMID 28669723)
- [NVP-BSK805 results in increased susceptibility to Vincristine] which results in increased phosphorylation of RB1 protein (PMID 28669723)
- [XL019 compound co-treated with Vincristine] results in increased expression of and results in increased phosphorylation of RB1 protein modified form (PMID 29187454)
- RBM17 protein results in decreased susceptibility to Vincristine (PMID 16061639)
- RGS10 protein results in increased susceptibility to Vincristine (PMID 21044322)
- RGS17 protein results in increased susceptibility to Vincristine (PMID 21044322)
- RPL6 protein results in decreased susceptibility to Vincristine (PMID 15846068)
- RUNX3 protein results in increased susceptibility to Vincristine (PMID 15756676)
- SERPINE1 gene SNP results in increased susceptibility to Vincristine (PMID 21245421)
- SLC10A2 gene SNP results in increased susceptibility to Vincristine (PMID 21245421)
- SLC2A1 protein results in decreased susceptibility to Vincristine (PMID 17520257)
- bisindolylmaleimide I inhibits the reaction [Vincristine results in increased expression of SOD2 mRNA] (PMID 9852137)
- calphostin C inhibits the reaction [Vincristine results in increased expression of SOD2 mRNA] (PMID 9852137)
- Cycloheximide promotes the reaction [Vincristine results in increased expression of SOD2 mRNA] (PMID 9852137)
- Dactinomycin inhibits the reaction [Vincristine results in increased expression of SOD2 mRNA] (PMID 9852137)
- Tetradecanoylphorbol Acetate inhibits the reaction [Vincristine results in increased expression of SOD2 mRNA] (PMID 9852137)
- [cotylenin A co-treated with Vincristine] results in increased degradation of SQSTM1 protein (PMID 25672400)
- SRI protein results in decreased susceptibility to Vincristine (PMID 18423116)
- TGFBI mRNA results in decreased susceptibility to Vincristine (PMID 25199881)
- THBD protein results in decreased susceptibility to Vincristine (PMID 27474498)
- Vincristine binds to and results in decreased activity of THRA protein (PMID 25752796)
- [Doxorubicin co-treated with Vincristine co-treated with Etoposide co-treated with Mitotane] results in decreased expression of TP53 protein (PMID 9815696)
- TP53 protein results in increased susceptibility to Vincristine (PMID 14704126)
- TPI1 protein affects the susceptibility to Vincristine (PMID 18309519)
- TSG101 affects the susceptibility to Vincristine (PMID 15044860)
- TYMS gene polymorphism affects the susceptibility to Vincristine (PMID 15713801)
- VDR gene polymorphism affects the susceptibility to Vincristine (PMID 15713801)
- VIT mRNA results in increased susceptibility to Vincristine (PMID 25199881)

Effects on cell and tissue processes:
- Vincristine results in increased activation of protein kinase C activity, in Lung, Cell Line, Tumor (PMID 9852137)
- Vincristine results in increased apoptotic DNA fragmentation, in MCF-7 Cells (PMID 28235427)
- Vincristine results in increased apoptotic DNA fragmentation, in Dermis, Fibroblasts, Cells, Cultured (PMID 28235427)
- bisphenol A diglycidyl ether inhibits the reaction [Vincristine results in increased apoptotic process], in Blood, Cell Line, Tumor (PMID 36181250)
- bisphenol A inhibits the reaction [Vincristine results in increased apoptotic process], in Blood, Cell Line, Tumor (PMID 36181250)
- [NVP-BSK805 results in increased susceptibility to Vincristine] which results in increased apoptotic process, in Mouth, Cell Line, Tumor (PMID 28669723)
- perfluorooctane sulfonic acid inhibits the reaction [Vincristine results in increased apoptotic process], in Blood, Cell Line, Tumor (PMID 36181250)
- [pinostrobin co-treated with Vincristine] results in increased apoptotic process, in HeLa Cells (PMID 37259354)
- [pinostrobin co-treated with Vincristine] results in increased apoptotic process, in Epithelium, Cell Line, Tumor (PMID 37259354)
- [tectochrysin co-treated with Vincristine] results in increased apoptotic process, in HeLa Cells (PMID 37259354)
- [tectochrysin co-treated with Vincristine] results in increased apoptotic process, in Epithelium, Cell Line, Tumor (PMID 37259354)
- triciribine promotes the reaction [Vincristine results in increased apoptotic process], in T-Lymphocytes (PMID 20857426)
- TYMP inhibits the reaction [Vincristine results in increased apoptotic process], in Jurkat Cells (PMID 15907805)
- TYMP inhibits the reaction [Vincristine results in increased apoptotic process], in HL-60 Cells (PMID 15907805)
- TYMP inhibits the reaction [Vincristine results in increased apoptotic process], in Colon, Cell Line, Tumor (PMID 15907805)
- Vincristine promotes the reaction [triciribine results in increased apoptotic process], in T-Lymphocytes (PMID 20857426)
- Vincristine results in decreased apoptotic process, in T-Lymphocytes (PMID 20857426)
- Vincristine results in increased apoptotic process, in Jurkat Cells (PMID 15907805, 24930440)
- Vincristine results in increased apoptotic process, in HL-60 Cells (PMID 15907805)
- Vincristine results in increased apoptotic process, in Colon, Cell Line, Tumor (PMID 15907805)
- Vincristine results in increased apoptotic process, in T-Lymphocytes, Cell Line, Tumor (PMID 11535817, 8554984)
- Vincristine results in increased apoptotic process, in Blood, Cell Line, Tumor (PMID 24930440, 36181250)
- Vincristine results in increased apoptotic process, in MCF-7 Cells (PMID 28235427)
- bisphenol A diglycidyl ether inhibits the reaction [Vincristine results in decreased beta-tubulin binding], in Blood, Cell Line, Tumor (PMID 36181250)
- perfluorooctanoic acid inhibits the reaction [Vincristine results in decreased beta-tubulin binding], in Blood, Cell Line, Tumor (PMID 36181250)
- Vincristine results in decreased beta-tubulin binding, in Blood, Cell Line, Tumor (PMID 36181250)
- Vincristine results in decreased cell cycle, in T-Lymphocytes (PMID 20857426)
- [ABT-737 results in increased susceptibility to Vincristine] which results in increased cell death, in Lymphocytes, Tumor Cells, Cultured (PMID 20038611)
- MTOR protein affects the reaction [Vincristine results in increased cell death], in Astrocytes, Cell Line, Tumor (PMID 20587533)
- Raloxifene Hydrochloride promotes the reaction [Vincristine results in increased cell death], in Myeloid Cells, Cell Line, Tumor (PMID 16497877)
- Resveratrol affects the reaction [Vincristine results in increased cell death], in Bone and Bones, Cell Line, Tumor (PMID 26055805)
- SRT1720 affects the reaction [Vincristine results in increased cell death], in Bone and Bones, Cell Line, Tumor (PMID 26055805)
- Tamoxifen promotes the reaction [Vincristine results in increased cell death], in Myeloid Cells, Cell Line, Tumor (PMID 16497877)
- Vincristine results in increased cell death, in Myeloid Cells, Cell Line, Tumor (PMID 16497877)
- Vincristine results in increased cell death, in Thorax, Cell Line, Tumor (PMID 24518598)
- Vincristine results in increased cell death, in Lung, Cell Line, Tumor (PMID 24518598)
- Vincristine results in increased cell death, in Larynx, Cell Line, Tumor (PMID 24518598)
- Vincristine results in increased cell death, in Bone and Bones, Cell Line, Tumor (PMID 26055805)
- [CEP 33779 results in increased susceptibility to Vincristine] which results in decreased cell growth, in Mouth, Cell Line, Tumor (PMID 25058526, 28669723)
- [NVP-BSK805 results in increased susceptibility to Vincristine] which results in decreased cell growth, in Mouth, Cell Line, Tumor (PMID 28669723)
- [Verapamil results in increased susceptibility to Vincristine] which results in decreased cell growth, in Mouth, Cell Line, Tumor (PMID 28669723)
- (+)-JQ1 compound promotes the reaction [Vincristine results in decreased cell population proliferation], in Blood, Cell Line, Tumor (PMID 24930440)
- MYC protein affects the reaction [Vincristine promotes the reaction [(+)-JQ1 compound results in decreased cell population proliferation]], in Blood, Tumor Cells, Cultured (PMID 24930440)
- Vincristine promotes the reaction [(+)-JQ1 compound results in decreased cell population proliferation], in Blood, Cell Line, Tumor (PMID 24930440)
- Vincristine promotes the reaction [(+)-JQ1 compound results in decreased cell population proliferation], in Blood, Tumor Cells, Cultured (PMID 24930440)
- Vincristine promotes the reaction [Vorinostat results in decreased cell population proliferation], in Blood, Cell Line, Tumor (PMID 24930440)
- Vincristine promotes the reaction [Vorinostat results in decreased cell population proliferation], in Blood, Tumor Cells, Cultured (PMID 24930440)
- Vincristine results in decreased cell population proliferation, in Blood, Cell Line, Tumor (PMID 24930440)
- Vincristine results in decreased cell population proliferation, in Jurkat Cells (PMID 24930440)
- Vincristine results in decreased cell population proliferation, in Blood, Tumor Cells, Cultured (PMID 24930440)
- Vincristine results in decreased cell population proliferation, in Lung, Cell Line, Tumor (PMID 24518598)
- Vincristine results in decreased cell population proliferation, in Thorax, Cell Line, Tumor (PMID 24518598)
- Vincristine results in decreased cell population proliferation, in Lymphocytes, Cell Line, Tumor (PMID 32277947)
- Vorinostat promotes the reaction [Vincristine results in decreased cell population proliferation], in Blood, Cell Line, Tumor (PMID 24930440)
- bisphenol A diglycidyl ether inhibits the reaction [Vincristine results in decreased cellular metabolic process], in Blood, Cell Line, Tumor (PMID 36181250)
- [bisphenol A diglycidyl ether results in decreased susceptibility to Vincristine] inhibits the reaction [Vincristine results in decreased cellular metabolic process], in Blood, Cell Line, Tumor (PMID 36181250)
- bisphenol A inhibits the reaction [Vincristine results in decreased cellular metabolic process], in Blood, Cell Line, Tumor (PMID 36181250)
- [bisphenol A results in decreased susceptibility to Vincristine] inhibits the reaction [Vincristine results in decreased cellular metabolic process], in Blood, Cell Line, Tumor (PMID 36181250)
- perfluorooctane sulfonic acid inhibits the reaction [Vincristine results in decreased cellular metabolic process], in Blood, Cell Line, Tumor (PMID 36181250)
- [perfluorooctane sulfonic acid results in decreased susceptibility to Vincristine] inhibits the reaction [Vincristine results in decreased cellular metabolic process], in Blood, Cell Line, Tumor (PMID 36181250)
- Vincristine results in decreased cellular metabolic process, in Lymphocytes, Cell Line, Tumor (PMID 32277947)
- Vincristine results in decreased cellular metabolic process, in Melanocytes, Cell Line, Tumor (PMID 32652169)
- Vincristine results in decreased cellular metabolic process, in Melanocytes, Tumor Cells, Cultured (PMID 32652169)
- Vincristine results in decreased cellular metabolic process, in Blood, Cell Line, Tumor (PMID 36181250)
- [Valproic Acid co-treated with Vincristine] affects intracellular distribution of mitochondria, in Lymphocytes, Cell Line, Tumor (PMID 25446377)
- Vincristine results in decreased leukocyte chemotaxis, in Neutrophils (PMID 3973653)
- [Vincristine affects mitotic cell cycle process] which results in decreased metaphase plate congression, in Hep G2 Cells (PMID 36273350)
- Vincristine results in increased micronucleus organization, in Liver, Cell Line, Tumor (PMID 33057863, 38823534)
- [Vincristine results in increased micronucleus organization] which results in increased expression of CENPB protein, in Liver, Cell Line, Tumor (PMID 38823534)
- bisphenol A diglycidyl ether inhibits the reaction [[Vincristine affects mitotic cell cycle process] which results in increased mitotic G2 phase], in Blood, Cell Line, Tumor (PMID 36181250)
- bisphenol A inhibits the reaction [[Vincristine affects mitotic cell cycle process] which results in increased mitotic G2 phase], in Blood, Cell Line, Tumor (PMID 36181250)
- perfluorooctane sulfonic acid inhibits the reaction [[Vincristine affects mitotic cell cycle process] which results in increased mitotic G2 phase], in Blood, Cell Line, Tumor (PMID 36181250)
- [pinostrobin co-treated with Vincristine] affects mitotic cell cycle process, in HeLa Cells (PMID 37259354)
- [[pinostrobin co-treated with Vincristine] affects mitotic cell cycle process] which results in decreased mitotic G1 phase, in HeLa Cells (PMID 37259354)
- [tectochrysin co-treated with Vincristine] affects mitotic cell cycle process, in HeLa Cells (PMID 37259354)
- [[tectochrysin co-treated with Vincristine] affects mitotic cell cycle process] which results in increased mitotic S phase, in HeLa Cells (PMID 37259354)
- Vincristine affects mitotic cell cycle process, in Hep G2 Cells (PMID 36273350)
- Vincristine affects mitotic cell cycle process, in Blood, Cell Line, Tumor (PMID 36181250)
- [Vincristine affects mitotic cell cycle process] which results in decreased mitotic G1 phase, in Blood, Cell Line, Tumor (PMID 36181250)
- [Vincristine affects mitotic cell cycle process] which results in increased mitotic G2 phase, in Blood, Cell Line, Tumor (PMID 36181250)
- [[XL019 compound co-treated with Vincristine] results in decreased mitotic G2 phase] which results in increased positive regulation of apoptotic process, in Cell Line, Tumor (PMID 29187454)
- Vincristine affects negative regulation of cell population proliferation, in Spleen, Leukocytes, Cell Line (PMID 23649840)
- Vincristine results in increased negative regulation of cell population proliferation, in Hep G2 Cells (PMID 29933105)
- Vincristine results in increased negative regulation of cell population proliferation, in Jurkat Cells (PMID 32505695)
- Vincristine results in increased negative regulation of cell population proliferation, in Granulosa Cells, Cell Line, Tumor (PMID 32505695)
- Vincristine results in increased negative regulation of G2/M transition of mitotic cell cycle, in MCF-7 Cells (PMID 25543211)
- [NVP-BSK805 results in increased susceptibility to Vincristine] which results in increased negative regulation of mitotic cell cycle, in Mouth, Cell Line, Tumor (PMID 28669723)
- Vincristine results in increased negative regulation of mitotic cell cycle, in MCF-7 Cells (PMID 28235427)
- Vincristine results in increased negative regulation of mitotic cell cycle, in Dermis, Fibroblasts, Cells, Cultured (PMID 28235427)
- benzyloxycarbonyl-isoleucyl-glutamyl-threonyl-aspartic acid fluoromethyl ketone inhibits the reaction [Vincristine results in increased positive regulation of apoptotic process], in B-Lymphocytes, Cell Line, Tumor (PMID 22010212)
- CASP8 protein promotes the reaction [Vincristine results in increased positive regulation of apoptotic process], in B-Lymphocytes, Cell Line, Tumor (PMID 22010212)
- cotylenin A promotes the reaction [Vincristine results in increased positive regulation of apoptotic process], in Plasma Cells, Cell Line, Tumor (PMID 25672400)
- Vincristine promotes the reaction [cotylenin A results in increased positive regulation of apoptotic process], in Plasma Cells, Cell Line, Tumor (PMID 25672400)
- Vincristine results in increased positive regulation of apoptotic process, in Plasma Cells, Cell Line, Tumor (PMID 25672400)
- Vincristine results in increased positive regulation of apoptotic process, in B-Lymphocytes, Cell Line, Tumor (PMID 22010212)
- [cotylenin A co-treated with Vincristine] results in increased positive regulation of autophagy, in Plasma Cells, Cell Line, Tumor (PMID 25672400)
- Vincristine inhibits the reaction [[Arsenic Trioxide co-treated with benzyloxycarbonylleucyl-leucyl-leucine aldehyde] results in increased positive regulation of autophagy], in Lymphocytes, Cell Line, Tumor (PMID 25446377)
- Vincristine results in decreased positive regulation of autophagy, in Lymphocytes, Cell Line, Tumor (PMID 25446377)
- Vincristine affects positive regulation of cell death, in Spleen, Leukocytes, Cell Line (PMID 23649840)
- Vincristine results in increased positive regulation of cell death, in MCF-7 Cells (PMID 9582369)
- Vincristine results in increased positive regulation of cell death, in Hepatocytes, Cell Line, Tumor (PMID 25633564)
- Vincristine results in increased positive regulation of cell death, in K562 Cells (PMID 23725749)
- Vincristine results in increased positive regulation of cell death, in Epidermis, Cell Line, Tumor (PMID 19232821)
- Vincristine results in increased positive regulation of cell death, in Hepatocytes, Cells, Cultured (PMID 22524704)
- Vincristine results in increased positive regulation of cell death, in Hep G2 Cells (PMID 22524704)
- bisphenol A inhibits the reaction [Vincristine results in decreased positive regulation of cell population proliferation], in MCF-7 Cells (PMID 35263089)
- Diethylhexyl Phthalate inhibits the reaction [Vincristine results in decreased positive regulation of cell population proliferation], in MCF-7 Cells (PMID 35263089)
- HMGB1 protein inhibits the reaction [Vincristine results in decreased positive regulation of cell population proliferation], in Myeloid Progenitor Cells, Cell Line, Tumor (PMID 27807322)
- Vincristine results in decreased positive regulation of cell population proliferation, in HEK293 Cells (PMID 15897250)
- Vincristine results in decreased positive regulation of cell population proliferation, in Myeloid Progenitor Cells, Cell Line, Tumor (PMID 27807322)
- Vincristine results in decreased positive regulation of cell population proliferation, in MCF-7 Cells (PMID 35263089)
- [Valproic Acid co-treated with Vincristine co-treated with benzyloxycarbonylleucyl-leucyl-leucine aldehyde] results in decreased positive regulation of mitochondrial membrane potential, in Lymphocytes, Cell Line, Tumor (PMID 25446377)
- [Valproic Acid co-treated with Vincristine] inhibits the reaction [benzyloxycarbonylleucyl-leucyl-leucine aldehyde inhibits the reaction [Arsenic Trioxide results in increased positive regulation of mitochondrial membrane potential]], in Lymphocytes, Cell Line, Tumor (PMID 25446377)
- [Valproic Acid co-treated with Vincristine] promotes the reaction [[Arsenic Trioxide co-treated with benzyloxycarbonylleucyl-leucyl-leucine aldehyde] results in decreased positive regulation of mitochondrial membrane potential], in Lymphocytes, Cell Line, Tumor (PMID 25446377)
- [Valproic Acid co-treated with Vincristine] promotes the reaction [Arsenic Trioxide results in decreased positive regulation of mitochondrial membrane potential], in Lymphocytes, Cell Line, Tumor (PMID 25446377)
- Vincristine results in increased positive regulation of NF-kappaB transcription factor activity, in MCF-7 Cells (PMID 9582369)
- Resveratrol affects the reaction [Vincristine affects regulation of mitochondrial membrane potential], in Bone and Bones, Cell Line, Tumor (PMID 26055805)
- SRT1720 affects the reaction [Vincristine results in increased regulation of mitochondrial membrane potential], in Bone and Bones, Cell Line, Tumor (PMID 26055805)
- Vincristine affects regulation of mitochondrial membrane potential, in Bone and Bones, Cell Line, Tumor (PMID 26055805)
- [Doxorubicin results in decreased response to antineoplastic agent] which results in decreased susceptibility to Vincristine, in HL-60 Cells (PMID 27736728)
- [Melphalan results in decreased response to antineoplastic agent] which results in decreased susceptibility to Vincristine, in Myeloid Progenitor Cells, Cell Line, Tumor (PMID 25351371)
